Ethanolamine utilization protein EutL (eutL, b2439, UniProt P76541)

Organism: Escherichia coli K-12 MG1655
General function: response to external stimulus
Specific function: May be involved in the formation of a specific microcompartment in the cell in which the metabolism of potentially toxic by-products takes place.

Gene Ontology:
Function: ethanolamine catabolic process; ethanolamine degradation polyhedral organelle; response to external stimulus; structural molecule activity; zinc ion binding